FBLL1 (Homo sapiens): relations recorded in Comparative Toxicogenomics Database
Pathway Commons computed the links between genes from records about chemicals. Many just mean that two genes share a chemical or a treatment in the cited papers.

FBLL1 has its expression controlled by NOG [PMID 27188386].
FBLL1 is affected by 17beta-estradiol [PMID 22574217]; 2,2',4,4'-Tetrabromodiphenyl ether [PMID 19095052]; Licochalcone B [PMID 33647349]; N,N-diethyl-m-toluamide [PMID 28991164]; N-methyl-4-phenylpyridinium [PMID 24810058]; aristolochic acid A [PMID 33212167]; benzo[a]pyrene [PMID 27901495]; dorsomorphin [PMID 27188386]; entinostat [PMID 26272509, 27188386]; fipronil [PMID 28991164]; iron dichloride [PMID 35984750]; ivermectin [PMID 32959892]; methylmercury chloride [PMID 28001369]; perfluorohexanesulfonic acid [PMID 25812627]; perfluorononanoic acid [PMID 25812627]; perfluorooctane-1-sulfonic acid [PMID 25812627]; perfluorooctanoic acid [PMID 25812627]; ribonucleotide; sunitinib [PMID 31533062]; valproic acid [PMID 17963808, 25979313, 29154799]; versicolorin A [PMID 32106047].